Peptidoglycan recycling in Rhodospirillum rubrum (strain ATCC 11170 / ATH 1.1.1 / DSM 467 / LMG 4362 / NCIMB 8255 / S1)

Class: Cell wall biogenesis

Member: Anhydro-N-acetylmuramic acid kinase, gene anmK (Rru_A2031), UniProt Q2RSR4, EC 2.7.1.170
  1,6-anhydro-N-acetyl-beta-muramate + ATP + H2O = N-acetyl-D-muramate 6-phosphate + ADP + H(+) [RHEA:24952]
  Evidence for the pathway: by sequence model
